Relations of Homo sapiens HSD17B13 in PhosphoSitePlus, through Pathway Commons

HSD17B13 has its phosphorylation controlled by PRKACA [PMID 20166139, 36323699].